CHRNA4 (Homo sapiens): relations recorded in PathBank
The pairs below are inferred automatically from reactions and complexes. Any citations are for those, not for the pair itself.

CHRNA4 catalyses a step that follows the step catalysed by SLC28A1; SLC28A2; SLC28A3; SLC29A1; SLC4A4 [PMID 1309946, 1325650, 7720699, 8626462, 8987816, 9037075 and 47 more].
CHRNA4 catalyses a step that precedes the step catalysed by SLC12A1; SLC28A1.